Pathway figure: Although a myriad of intracellular signaling is involved in passive therapies, their pathways show some overlap
Paper: Advancing Cancer Therapy with Present and Emerging Immuno-Oncology Approaches. Jeff Kamta, et al. Front Oncol. 2017;7:64. PMC5394116, Figure 1
Candidate Homo sapiens genes, from OCR of the figure and alias matching: CXCR4, CD28, CTLA4, MTOR

Caption: Although a myriad of intracellular signaling is involved in passive therapies, their pathways show some overlap. In this figure, the checkpoint receptors PD-1 and CTLA4 are both shown to activate SHP2 leading to inhibition of microcluster signaling molecules, indirectly opposing the actions of activated stimulatory receptor CD28; checkpoint blockade prevents T-cell inhibition in this regard. Small molecule targets such as CXCR5, CCR5, and TKR are all also shown to converge with the checkpoint inhibitor MOA at the PI3K/Akt survival pathway, some through inhibition or some through activation depending on whether these effects are seen in Treg or Teff. Intermediaries such as JNK and Ras are seen with CCR5 and TKR, respectively. Downstream of all pathways is the activation or inhibition of caspase-mediated apoptosis. Abbreviations: CCR5, C-C chemokine receptor type 5; CTLA4, cytotoxic T-lymphocyte-associated protein 4; CXCR4, C-X-C chemokine receptor type 4; JNK, c-Jun N-terminal kinase; mTOR, mechanistic target of rapamycin; PD-1, programmed cell death protein 1; PI3K, phosphatidylinositol-3-kinases; PP2A, protein phosphatase 2a; TKR, tyrosine kinase receptor. Some elements adapted from Servier Medical Art (https://creativecommons.org/licenses/by/3.0/legalcode).
